Organism: Pseudomonas aeruginosa PAO1
Location: Unknown
General function: metal ion transport
Specific function: metal ion binding

Gene Ontology:
Function: metal ion binding
Process: metal ion transport

Protein: hypothetical protein (PA3520)